AVPI1: innate immunity interactions
Curated in InnateDB. Organism: Homo sapiens.

APP interacts with AVPI1 (physical association). protein array, PMID 21832049
IKBKG interacts with AVPI1 (physical association). protein array, PMID 20098747